Bifunctional enzyme IspD/IspF (gene ISPDF, UniProt Q9ZM19, HMDBP12244)

Organism: Helicobacter pylori J99
EC: 2.7.7.60, 4.6.1.12
Specific function: Bifunctional enzyme that catalyzes the formation of 4-diphosphocytidyl-2-C-methyl-D-erythritol from CTP and 2-C-methyl-D-erythritol 4-phosphate (MEP) (IspD), and catalyzes the conversion of 4-diphosphocytidyl-2-C-methyl-D-erythritol 2-phosphate (CDP-ME2P) to 2-C-methyl-D-erythritol 2,4-cyclodiphosphate (ME-CPP) with a corresponding release of cytidine 5-monophosphate (CMP) (IspF).
Domains: IspD (PF01128), YgbB (PF02542)

Associated metabolites:
2-C-Methyl-D-erythritol

Pathways:
Biosynthesis of secondary metabolites (map01110); isopentenyl diphosphate biosynthesis via DXP pathway; Terpenoid backbone biosynthesis (map00900)

Gene Ontology:
Biological process: terpenoid biosynthetic process; isopentenyl diphosphate biosynthetic process, methylerythritol 4-phosphate pathway
Molecular function: metal ion binding; 2-C-methyl-D-erythritol 4-phosphate cytidylyltransferase activity; 2-C-methyl-D-erythritol 2,4-cyclodiphosphate synthase activity

References:
PMID 9923682